Reaction: L-Serine_biomass + a tRNAser = L-Seryl-tRNA(Ser)
Not balanced or not checked.
Compounds:
- L-Serine_biomass (MNXM527816; seedM:cpd29813)
- a tRNAser (MNXM91028; metacycM:SER-tRNAs), C28H34N11O21P3*, charge -3, SMILES [*]OP(=O)([O-])OC[C@H]1O[C@@H](N2C=CC(N)=NC2=O)[C@H](O)[C@@H]1OP(=O)([O-])OC[C@H]1O[C@@H](N2C=CC(N)=NC2=O)[C@H](O)[C@@H]1OP(=O)([O-])OC[C@H]1O[C@@H](N2C=NC3=C(N)N=CN=C32)[C@H](O)[C@@H]1O
- L-Seryl-tRNA(Ser) (MNXM741353; seedM:cpd12132)

The same reaction in each source database:
- ModelSEED: L-Seryl-tRNA(Ser) = tRNA(Ser) + L-Serine_biomass

Names: R_Bc10

Source identifiers: ModelSEED rxn31117
MetaNetX MNXR179657
